Coenzyme A linked carnitine metabolism
Source: PANTHER, through Pathway Commons. Organism: Homo sapiens.
These relations were computed from reaction records, so a cited paper may support only one of the underlying steps.

Relations between its molecules:
- (E)-4-(trimethylammonio)but-2-enoyl-CoA(3-) is consumed under control of SUGCT.
- Each of coenzyme A, Crotono-betaine is used to produce (E)-4-(trimethylammonio)but-2-enoyl-CoA(3-).
- hydrogen donor is used to produce acceptor [PMID 3107223, 3931955, 6406469, 9378846, 10027795, 11050152 and 4 more].
- (E)-4-(trimethylammonio)but-2-enoyl-CoA(3-) is used to produce acceptor.
- coenzyme A reacts with Crotono-betaine.
- hydrogen donor reacts with (E)-4-(trimethylammonio)but-2-enoyl-CoA(3-).

Genes (1): SUGCT
Small molecules (5): (E)-4-(trimethylammonio)but-2-enoyl-CoA(3-); Crotono-betaine; acceptor; coenzyme A; hydrogen donor